Pathway: 3-deoxy-D-manno-octulosonate biosynthesis
Organism: Brucella abortus (strain 2308)

Class: Carbohydrate biosynthesis

Sub-pathway: 3-deoxy-D-manno-octulosonate from D-ribulose 5-phosphate
Step 2 of 3: 2-dehydro-3-deoxyphosphooctonate aldolase, gene kdsA (BAB1_1156), UniProt Q2YPU9, EC 2.5.1.55
  D-arabinose 5-phosphate + phosphoenolpyruvate + H2O = 3-deoxy-alpha-D-manno-2-octulosonate-8-phosphate + phosphate [RHEA:14053]
  Location: Cytoplasm
  Evidence for the pathway: by sequence model
